Protein kdpF (kdpF, PA1632)

Organism: Pseudomonas aeruginosa PAO1
Location: Cell inner membrane; Peripheral membrane protein
General function: potassium ion transport
Specific function: potassium-transporting ATPase activity

Metabolites
Adenosine triphosphate; ADP; Hydrogen ion; Phosphate; Potassium; Water

Gene Ontology
Component: potassium ion-transporting ATPase complex; plasma membrane
Function: potassium-transporting ATPase activity
Process: potassium ion transport